EC 2.4.1.283: 2-deoxystreptamine N-acetyl-D-glucosaminyltransferase

Class: Transferases (EC 2.-.-.-) > Glycosyltransferases (EC 2.4.-.-) > Hexosyltransferases (EC 2.4.1.-)
Reaction catalysed:
- 2-deoxystreptamine + UDP-N-acetyl-alpha-D-glucosamine = 2'-N-acetylparomamine + UDP + H(+)
Rhea reactions: 2-deoxystreptamine + UDP-N-acetyl-alpha-D-glucosamine = 2'-N-acetylparomamine + UDP + H(+) (RHEA:33947)
Comments:
- Involved in the biosynthetic pathways of several clinically important aminocyclitol antibiotics, including kanamycin, butirosin, neomycin and ribostamycin.
- Unlike the enzyme from the bacterium Streptomyces kanamyceticus, which can also accept UDP-D-glucose (cf. EC 2.4.1.284), the enzyme from Bacillus circulans can only accept UDP-N-acetyl-alpha-D-glucosamine.
Pathways recorded on its proteins:
- Antibiotic biosynthesis; butirosin biosynthesis (1)
- Antibiotic biosynthesis; kanamycin biosynthesis (1)
- Antibiotic biosynthesis; neomycin biosynthesis (1)

Swiss-Prot proteins (3 in 3 organisms):
- Niallia circulans (Bacillus circulans): btrM (Q4H4F8)
- Streptomyces fradiae (Streptomyces roseoflavus): neoD (Q53U18)
- Streptomyces kanamyceticus: kanF (Q65CC1)
